Participants:
- nonanoyl-CoA [nonanoyl-CoA(4−)]: CHEBI:76291; formula C30H48N7O17P3S, charge -4; SMILES CCCCCCCCC(=O)SCCNC(=O)CCNC(=O)[C@H](O)C(C)(C)COP(=O)([O-])OP(=O)([O-])OC[C@H]1O[C@@H](n2cnc3c(N)ncnc32)[C@H](O)[C@@H]1OP(=O)([O-])[O-]
- L-tyrosine [L-tyrosine zwitterion]: CHEBI:58315; formula C9H11NO3, charge 0; SMILES [NH3+][C@@H](Cc1ccc(O)cc1)C(=O)[O-]
- N-(nonanoyl)-L-tyrosine [N-(nonaoyl)-L-tyrosine(1-)]: CHEBI:747636; formula C18H26NO4, charge -1
- CoA [coenzyme A(4−)]: CHEBI:57287; formula C21H32N7O16P3S, charge -4; SMILES CC(C)(COP(=O)([O-])OP(=O)([O-])OC[C@H]1O[C@@H](n2cnc3c(N)ncnc32)[C@H](O)[C@@H]1OP(=O)([O-])[O-])[C@@H](O)C(=O)NCCC(=O)NCCS
- H(+) [hydron]: CHEBI:15378; formula H, charge 1; SMILES [H+]
Status: approved, chemically balanced.

Literature: PMID:37328106, PMID:34099916

These participants make up RHEA:88391: nonanoyl-CoA + L-tyrosine = N-(nonanoyl)-L-tyrosine + CoA + H(+)
Specific form of: a fatty acyl-CoA + L-tyrosine = an N-(fatty acyl)-L-tyrosine + CoA + H(+) (RHEA:88235)
